progesterone (Homo sapiens): relations recorded in Recon X
The pairs below are inferred automatically from reactions and complexes. Any citations are for those, not for the pair itself.

progesterone is produced from pregnenolone [PMID 16023337].
progesterone is used to produce (20S)-20-hydroxypregn-4-en-3-one [PMID 8486699]; 11-deoxycorticosterone [PMID 3038528, 3487786, 16541276, 18381579, 18381580]; 17alpha-hydroxyprogesterone [PMID 7893148, 10406467].